Causal activity model. Organism: Danio rerio.

1. activity of tgfbr1a [mutant phenotype: PMID 32990594]
   part of: vascular endothelial cell proliferation [PMID 32990594]

2. activity of tgfbr1b [mutant phenotype: PMID 32990594]
   part of: vascular endothelial cell proliferation [PMID 32990594]

Gene products: tgfbr1a, tgfbr1b

Model: enabled by tgfbr1a Drer